Organism: Homo sapiens

Regulation collected from pathway and interaction resources:
TEK (Angiopoietin-1 receptor) acts on [this gene product] [HPRD, PhosphoPoint; PMID 10051567]
hsa-miR-921 targets the mRNA of [this gene product] [miRTarBase; PMID 24886719]

Intercellular roles and location: ecm, extracellular, ligand, secreted
SignaLink pathways: Receptor tyrosine kinase

Target: ANGPTL1
Identifier: O95841
Protein name: Angiopoietin-related protein 1